Organism: Actinobacillus pleuropneumoniae serotype 7 (strain AP76)

Member: Glycerol-3-phosphate acyltransferase, gene plsY (APP7_1393), UniProt B3GYC1, EC 2.3.1.275
  an acyl phosphate + sn-glycerol 3-phosphate = a 1-acyl-sn-glycero-3-phosphate + phosphate [RHEA:34075]
  Location: Cell inner membrane; Multi-pass membrane protein
  Evidence for the pathway: by sequence model

Pathway: phospholipid metabolism (lipid metabolism) in Actinobacillus pleuropneumoniae serotype 7 (strain AP76).
